Regulon: CysL regulon
Species: Bacillus licheniformis DSM 13
Database: RegPrecise 3
Biological process: Sulfite reduction
Effector: Sulfate; Sulfite; Thiosulfate
Regulator family: LysR
Regulator locus tag: BLi01300
Regulog: CysL - Bacillales
Regulator type: Transcription factor
Regulation mode: repressor (activator)
Size: 3 genes in 2 operons
Method: comparative genomics reconstruction; positions are relative to the first gene's start codon

Regulated operons:
Operon cysJ-cysI
  Sites: ATTAAaAATcTTAAT at -306 (score 5.2); ATatATtTTAcTAAT at -275 (score 4.5)
  cysJ (BLi01302): Sulfite reductase [NADPH] flavoprotein alpha-component (EC 1.8.1.2)
  cysI (BLi01303): Sulfite reductase [NADPH] hemoprotein beta-component (EC 1.8.1.2)
Operon cysL
  Sites: ATTAGTAAAATATAT at -61 (score 4.5); ATTAAGATTTTTAAT at -30 (score 5.2)
  cysL (BLi01300): Transcriptional regulator for sulfite reductase, LysR family
